MNXR120354: reaction in the MetaNetX namespace

Reaction: 20-deoxo-20-dihydrorosamicin + H(+) + O2 + NADPH = 20-dihydrorosamicin + NADP(+) + H2O
Mass and charge balanced.
Compounds:
- 20-deoxo-20-dihydrorosamicin (MNXM147747; metacycM:CPD-18073), C31H54NO8, charge 1, SMILES CC[C@H]1C[C@@H](C)C(=O)/C=C/C2(C)OC2[C@H](C)[C@@H](CC)OC(=O)C[C@@H](O)[C@H](C)[C@H]1O[C@H]1O[C@H](C)C[C@H]([NH+](C)C)[C@H]1O
- H(+) (MNXM1; mnx:PROTON), H, charge 1, SMILES [H+]
- O2 (MNXM735438; chebi:15379), O2, charge 0, SMILES O=O
- NADPH (MNXM738702; chebi:57783), C21H26N7O17P3, charge -4, SMILES NC(=O)C1=CN([C@@H]2O[C@H](COP(=O)([O-])OP(=O)([O-])OC[C@H]3O[C@@H](N4C=NC5=C4N=CN=C5N)[C@H](OP(=O)([O-])[O-])[C@@H]3O)[C@@H](O)[C@H]2O)C=CC1
- 20-dihydrorosamicin (MNXM147748; metacycM:CPD-18074), C31H54NO9, charge 1, SMILES CC[C@H]1OC(=O)C[C@@H](O)[C@H](C)[C@@H](O[C@H]2O[C@H](C)C[C@H]([NH+](C)C)[C@H]2O)[C@@H](CCO)C[C@@H](C)C(=O)/C=C/C2(C)OC2[C@@H]1C
- NADP(+) (MNXM5; chebi:58349), C21H25N7O17P3, charge -3, SMILES NC(=O)C1=CC=C[N+]([C@@H]2O[C@H](COP(=O)([O-])OP(=O)([O-])OC[C@H]3O[C@@H](N4C=NC5=C4N=CN=C5N)[C@H](OP(=O)([O-])[O-])[C@@H]3O)[C@@H](O)[C@H]2O)=C1
- H2O (WATER; mnx:WATER), H2O, charge 0, SMILES [H]O[H]
EC numbers: 1.14.13

The same reaction in each source database:
- MetaCyc RXN-16754: 20-deoxo-20-dihydrorosamicin + dioxygen + NADPH + H+ => 20-dihydrorosamicin + NADP+ + H2O
- ModelSEED rxn45487: NADPH + O2 + H+ + 20-deoxo-20-dihydrorosamicin = H2O + NADP + 20-dihydrorosamicin
